Tricaprilin
KEGG compound C13044
Also called: Trioctanoylglycerol

Properties
  Formula: C27H50O6
  Exact mass: 470.3607
  Mol weight: 470.68

Classification
  Lipids > GL  Glycerolipids > GL03 Triradylglycerols > GL0301 Triacylglycerols

Comment
  Same as: D01587

Cross-references
  CAS: 538-23-8
  PubChem: 583433
  NIKKAJI: J54.226A
